Antagonism, Thyroid Receptor leads to Reduced number of oligodendrocytes
Key event relationship 3186, AOP-Wiki
Upstream event: Antagonism, Thyroid Receptor
Downstream event: Reduced number of oligodendrocytes

Part of:
- Reduced oligodendrocyte differentiation during neurodevelopment leading to impaired learning and memory (AOP 525)